Organism: Escherichia coli K-12 MG1655
EC: 1.97.1.4
Location: Cytoplasm
General function: Involved in iron-sulfur cluster binding
Specific function: Activation of pyruvate formate-lyase 2 under anaerobic conditions by generation of an organic free radical, using S- adenosylmethionine and reduced flavodoxin as cosubstrates to produce 5'-deoxy-adenosine

## Metabolites
5'-Deoxyadenosine; Acetyl-CoA; Coenzyme A; Formic acid; L-Methionine; Pyruvic acid; S-Adenosylmethionine

## Gene Ontology
Component: cell part; cytoplasm; intracellular part
Function: 4 iron, 4 sulfur cluster binding; binding; catalytic activity; iron-sulfur cluster binding; metal cluster binding; oxidoreductase activity
Process: alcohol metabolic process; cellular metabolic process; glucose metabolic process; hexose metabolic process; metabolic process; monosaccharide metabolic process; oxidation reduction; oxygen and reactive oxygen species metabolic process; small molecule metabolic process

## References
PMID 8265357, PMID 9278503, PMID 16738553, PMID 7773398

Protein: Pyruvate formate-lyase 2-activating enzyme (pflC, b3952, UniProt P32675); also called Formate-C-acetyltransferase-activating enzyme 2, PFL-activating enzyme 2